O-methyl-L-tyrosine + anthranilate + S-adenosyl-L-methionine + 2 ATP = (-)-4'-methoxycyclopeptine + 2 AMP + S-adenosyl-L-homocysteine + 2 diphosphate + 2 H(+)
Rhea reaction RHEA:74487

Left side:
- O-methyl-L-tyrosine [O-methyl-L-tyrosine zwitterion]: CHEBI:193554; formula C10H13NO3, charge 0; SMILES COc1ccc(C[C@H]([NH3+])C(=O)[O-])cc1
- anthranilate: CHEBI:16567; formula C7H6NO2, charge -1; SMILES Nc1ccccc1C(=O)[O-]
- S-adenosyl-L-methionine [S-adenosyl-L-methionine zwitterion]: CHEBI:59789; formula C15H23N6O5S, charge 1; SMILES C[S+](CC[C@H]([NH3+])C(=O)[O-])C[C@H]1O[C@@H](n2cnc3c(N)ncnc32)[C@H](O)[C@@H]1O
- 2 x ATP [ATP(4−)]: CHEBI:30616; formula C10H12N5O13P3, charge -4; SMILES Nc1ncnc2c1ncn2[C@@H]1O[C@H](COP(=O)([O-])OP(=O)([O-])OP(=O)([O-])[O-])[C@@H](O)[C@H]1O
Right side:
- (-)-4'-methoxycyclopeptine [(S)-4'-methoxycyclopeptine]: CHEBI:193537; formula C18H18N2O3, charge 0; SMILES COc1ccc(C[C@H]2C(=O)Nc3ccccc3C(=O)N2C)cc1
- S-adenosyl-L-homocysteine [S-adenosyl-L-homocysteine zwitterion]: CHEBI:57856; formula C14H20N6O5S, charge 0; SMILES Nc1ncnc2c1ncn2[C@@H]1O[C@H](CSCC[C@H]([NH3+])C(=O)[O-])[C@@H](O)[C@H]1O
- 2 x AMP [adenosine 5'-monophosphate(2−)]: CHEBI:456215; formula C10H12N5O7P, charge -2; SMILES Nc1ncnc2c1ncn2[C@@H]1O[C@H](COP(=O)([O-])[O-])[C@@H](O)[C@H]1O
- 2 x diphosphate [diphosphate(3−)]: CHEBI:33019; formula HO7P2, charge -3; SMILES O=P([O-])([O-])OP(=O)([O-])O
- 2 x H(+) [hydron]: CHEBI:15378; formula H, charge 1; SMILES [H+]
Reaction SMILES (left to right): COC1=CC=C(C[C@H]([NH3+])C(=O)[O-])C=C1.NC1=C(C(=O)[O-])C=CC=C1.C[S+](CC[C@H]([NH3+])C(=O)[O-])C[C@H]1O[C@@H](N2C=NC3=C2N=CN=C3N)[C@H](O)[C@@H]1O.NC1=NC=NC2=C1N=CN2[C@@H]1O[C@H](COP(=O)([O-])OP(=O)([O-])OP(=O)([O-])[O-])[C@@H](O)[C@H]1O.NC1=NC=NC2=C1N=CN2[C@@H]1O[C@H](COP(=O)([O-])OP(=O)([O-])OP(=O)([O-])[O-])[C@@H](O)[C@H]1O>>COC1=CC=C(C[C@H]2C(=O)NC3=C(C=CC=C3)C(=O)N2C)C=C1.NC1=NC=NC2=C1N=CN2[C@@H]1O[C@H](COP(=O)([O-])[O-])[C@@H](O)[C@H]1O.NC1=NC=NC2=C1N=CN2[C@@H]1O[C@H](COP(=O)([O-])[O-])[C@@H](O)[C@H]1O.NC1=NC=NC2=C1N=CN2[C@@H]1O[C@H](CSCC[C@H]([NH3+])C(=O)[O-])[C@@H](O)[C@H]1O.O=P([O-])([O-])OP(=O)([O-])O.O=P([O-])([O-])OP(=O)([O-])O.[H+].[H+]
Status: approved, chemically balanced.
Cross-references: MetaCyc RXN-16979

Enzymes curated in Swiss-Prot (2 proteins, 2 organisms):
- Aspergillus nidulans (strain FGSC A4 / ATCC 38163 / CBS 112.46 / NRRL 194 / M139) (Emericella nidulans): asqK, Nonribosomal peptide synthetase asqK (Q5AR54; physiological direction left-to-right; experimental; PMID:25251934)
- Penicillium thymicola: penN, Nonribosomal peptide synthetase penN (A0A1B2CTC5; physiological direction left-to-right; by similarity)

Literature: PMID:25251934
